MNXR137639: Chromium (VI) Reductase

Reaction: 3 NADH (MNXM10) [side 1] + 2 chromic acid (MNXM736618) [side 2] = 2 Cr(OH)3 (MNXM8466) [side 2] + 3 NAD(+) (MNXM8) [side 1] + 2 H2O (WATER) [side 2]
Not balanced or not checked. Transport between compartments.
Compounds:
- NADH (MNXM10; chebi:57945), C21H27N7O14P2, charge -2, SMILES NC(=O)C1=CN([C@@H]2O[C@H](COP(=O)([O-])OP(=O)([O-])OC[C@H]3O[C@@H](N4C=NC5=C4N=CN=C5N)[C@H](O)[C@@H]3O)[C@@H](O)[C@H]2O)C=CC1
- chromic acid (MNXM736618; chebi:33143), H2CrO4, charge 0, SMILES [H]O[Cr](=O)(=O)O[H]
- Cr(OH)3 (MNXM8466; seedM:cpd17003)
- NAD(+) (MNXM8; chebi:57540), C21H26N7O14P2, charge -1, SMILES NC(=O)C1=CC=C[N+]([C@@H]2O[C@H](COP(=O)([O-])OP(=O)([O-])OC[C@H]3O[C@@H](N4C=NC5=C4N=CN=C5N)[C@H](O)[C@@H]3O)[C@@H](O)[C@H]2O)=C1
- H2O (WATER; mnx:WATER), H2O, charge 0, SMILES [H]O[H]

The same reaction in each source database:
- ModelSEED rxn13685 (Chromium (VI) Reductase; CRMR3): 1.5 NADH [outside] + 1.5 H+ [inside] + chromate [inside] = H2O [inside] + 1.5 NAD [outside] + Cr(OH)3 [inside]
